Reaction: Octa-methyl tetracontatricosanoic acid (C34:0, 8 methyl-branched carbons) + O2 + NADPH = NADP(+) + 10 hydroxy octa-methyl tetracontatricosanoic acid (C34:0, 8 methyl-branched carbons, 1 hydroxylated carbon) + H2O
Not balanced or not checked.
Compounds:
- Octa-methyl tetracontatricosanoic acid (C34:0, 8 methyl-branched carbons) (MNXM4754; biggM:omtta)
- O2 (MNXM735438; chebi:15379), O2, charge 0, SMILES O=O
- NADPH (MNXM738702; chebi:57783), C21H26N7O17P3, charge -4, SMILES NC(=O)C1=CN([C@@H]2O[C@H](COP(=O)([O-])OP(=O)([O-])OC[C@H]3O[C@@H](N4C=NC5=C4N=CN=C5N)[C@H](OP(=O)([O-])[O-])[C@@H]3O)[C@@H](O)[C@H]2O)C=CC1
- NADP(+) (MNXM5; chebi:58349), C21H25N7O17P3, charge -3, SMILES NC(=O)C1=CC=C[N+]([C@@H]2O[C@H](COP(=O)([O-])OP(=O)([O-])OC[C@H]3O[C@@H](N4C=NC5=C4N=CN=C5N)[C@H](OP(=O)([O-])[O-])[C@@H]3O)[C@@H](O)[C@H]2O)=C1
- 10 hydroxy octa-methyl tetracontatricosanoic acid (C34:0, 8 methyl-branched carbons, 1 hydroxylated carbon) (MNXM9649; biggM:homtta)
- H2O (WATER; mnx:WATER), H2O, charge 0, SMILES [H]O[H]

The same reaction in each source database:
- BiGG: H2O H2O + Nicotinamide adenine dinucleotide phosphate + 10 hydroxy octa-methyl tetracontatricosanoic acid (C34:0, 8 methyl-branched carbons, 1 hydroxylated carbon) = H+ + Nicotinamide adenine dinucleotide phosphate - reduced + O2 O2 + Octa-methyl tetracontatricosanoic acid (C34:0, 8 methyl-branched carbons)
- ModelSEED: NADPH + O2 + H+ + octa-methyl tetracontatricosanoic acid (C34:0, 8 methyl-branched carbons) = H2O + NADP + 10 hydroxy octa-methyl tetracontatricosanoic acid (C34:0, 8 methyl-branched carbons, 1 hydroxylated carbon)

Names: Fatty acid hydroxylase; FAH4

Source identifiers: BiGG FAH4, ModelSEED rxn10747
MetaNetX MNXR99234
